A KEGG ortholog group

Reactions catalysed
- THF-polyglutamate + (n-1) H2O <=> Tetrahydrofolate + (n-1) L-Glutamate (R04242)

Pathways
- Folate biosynthesis (map00790)
- Biosynthesis of cofactors (map01240)
- Antifolate resistance (map01523)

Functional classification
- KEGG Orthology (KO) > Brite Hierarchies > Protein families: metabolism > Peptidases and inhibitors
- Enzymes > 3. Hydrolases > 3.4  Acting on peptide bonds (peptidases) > 3.4.19  Omega peptidases > 3.4.19.9  folate gamma-glutamyl hydrolase
- Peptidases and inhibitors > Cysteine peptidases > Family C26: gamma-glutamyl hydrolase family

Name of this ortholog: gamma-glutamyl hydrolase
KEGG ortholog K01307
Symbol: GGH
EC: 3.4.19.9

Genes in model organisms
- Homo sapiens (human): GGH
- Mus musculus (house mouse): Ggh
- Drosophila melanogaster (fruit fly): l(3)72Dp
- Arabidopsis thaliana (thale cress): GGH1, GGH3, GGH2
- Rattus norvegicus (rat): Ggh
- Danio rerio (zebrafish): ggh, gghl, zgc:171566
- Oryza sativa japonica (Japanese rice): 4339329

Cross-references
- GO: 0008841

References
- Yao R et al. Identification, cloning, and sequencing of a cDNA coding for rat gamma-glutamyl hydrolase. J Biol Chem 271:8525-8 (1996) PMID:8621474
